Nucleotide-excision_repair
Type: phenotype
Organism: Homo sapiens
Identifier: SIGNOR-PH209

Curated causal relations that act on it:
ERCC1 (DNA excision repair protein ERCC-1) up-regulates Nucleotide-excision_repair (phenotype) (indirect).
  Evidence (PMID 24086043): The core NER dual incision reaction has been reconstituted in vitro with purified factors using XPC-RAD23B, TFIIH, XPA, RPA, XPG, and ERCC1-XPF (Aboussekhra et al. 1995; Mu et al. 1995; Araujo et al. 2000). Functional studies revealed that XPC-RAD23B is the initial damage recognition factor in this system, as the presence of XPC-RAD23B is required for assembly of the other core NER factors and progression through the NER pathway both in vitro and in vivo

ERCC5 (DNA excision repair protein ERCC-5) up-regulates Nucleotide-excision_repair (phenotype) (indirect).
  Evidence (PMID 24086043): The core NER dual incision reaction has been reconstituted in vitro with purified factors using XPC-RAD23B, TFIIH, XPA, RPA, XPG, and ERCC1-XPF (Aboussekhra et al. 1995; Mu et al. 1995; Araujo et al. 2000). Functional studies revealed that XPC-RAD23B is the initial damage recognition factor in this system, as the presence of XPC-RAD23B is required for assembly of the other core NER factors and progression through the NER pathway both in vitro and in vivo

RPA1 (Replication protein A 70 kDa DNA-binding subunit) up-regulates Nucleotide-excision_repair (phenotype) (indirect).
  Evidence (PMID 24086043): The core NER dual incision reaction has been reconstituted in vitro with purified factors using XPC-RAD23B, TFIIH, XPA, RPA, XPG, and ERCC1-XPF (Aboussekhra et al. 1995; Mu et al. 1995; Araujo et al. 2000). Functional studies revealed that XPC-RAD23B is the initial damage recognition factor in this system, as the presence of XPC-RAD23B is required for assembly of the other core NER factors and progression through the NER pathway both in vitro and in vivo

RPA2 (Replication protein A 32 kDa subunit) up-regulates Nucleotide-excision_repair (phenotype) (indirect).
  Evidence (PMID 24086043): The core NER dual incision reaction has been reconstituted in vitro with purified factors using XPC-RAD23B, TFIIH, XPA, RPA, XPG, and ERCC1-XPF (Aboussekhra et al. 1995; Mu et al. 1995; Araujo et al. 2000). Functional studies revealed that XPC-RAD23B is the initial damage recognition factor in this system, as the presence of XPC-RAD23B is required for assembly of the other core NER factors and progression through the NER pathway both in vitro and in vivo

RPA3 (Replication protein A 14 kDa subunit) up-regulates Nucleotide-excision_repair (phenotype) (indirect).
  Evidence (PMID 24086043): The core NER dual incision reaction has been reconstituted in vitro with purified factors using XPC-RAD23B, TFIIH, XPA, RPA, XPG, and ERCC1-XPF (Aboussekhra et al. 1995; Mu et al. 1995; Araujo et al. 2000). Functional studies revealed that XPC-RAD23B is the initial damage recognition factor in this system, as the presence of XPC-RAD23B is required for assembly of the other core NER factors and progression through the NER pathway both in vitro and in vivo

RPA4 (Replication protein A 30 kDa subunit) up-regulates Nucleotide-excision_repair (phenotype) (indirect).
  Evidence (PMID 24086043): The core NER dual incision reaction has been reconstituted in vitro with purified factors using XPC-RAD23B, TFIIH, XPA, RPA, XPG, and ERCC1-XPF (Aboussekhra et al. 1995; Mu et al. 1995; Araujo et al. 2000). Functional studies revealed that XPC-RAD23B is the initial damage recognition factor in this system, as the presence of XPC-RAD23B is required for assembly of the other core NER factors and progression through the NER pathway both in vitro and in vivo

TFIIH (complex: ERCC2, ERCC3, GTF2H1, GTF2H2, GTF2H3, GTF2H2C, GTF2H5, GTF2H4, CAK complex) up-regulates Nucleotide-excision_repair (phenotype) (indirect).
  Evidence (PMID 30860024; Homo sapiens): Transcription factor IIH (TFIIH) is a heterodecameric protein complex critical for transcription initiation by RNA polymerase II and nucleotide excision DNA repair.

XPA (DNA repair protein complementing XP-A cells) up-regulates Nucleotide-excision_repair (phenotype) (indirect).
  Evidence (PMID 24086043): The core NER dual incision reaction has been reconstituted in vitro with purified factors using XPC-RAD23B, TFIIH, XPA, RPA, XPG, and ERCC1-XPF (Aboussekhra et al. 1995; Mu et al. 1995; Araujo et al. 2000). Functional studies revealed that XPC-RAD23B is the initial damage recognition factor in this system, as the presence of XPC-RAD23B is required for assembly of the other core NER factors and progression through the NER pathway both in vitro and in vivo